RRAGC
Organism: Homo sapiens

Complexes listed under this subunit:
RRAGB, RRAGA, RRAGC, RRAGD [KEGG-MEDICUS]
GSE Complex: RRAGB, RRAGA, LTV1, RRAGC, RRAGD [Compleat; PMID 16732272]
LAMTOR5, LAMTOR4, LAMTOR1, RRAGA, RRAGC, LAMTOR3, LAMTOR2 [PDB; PDB:6ehr]
RAGBC: RRAGB, RRAGC [ComplexPortal, SIGNOR; PMID 23723238, 14755292, 31601764, 36097072]
LAMTOR5, LAMTOR4, LAMTOR1, RRAGA, SLC38A9, RRAGC, LAMTOR3, LAMTOR2 [PDB; PDB:6wj3, PDB:6wj2]
LAMTOR5, LAMTOR4, LAMTOR1, RRAGA, SLC38A9, FLCN, RRAGC, FNIP2, LAMTOR3, LAMTOR2 [PDB; PDB:8dhb]
LAMTOR5, LAMTOR4, LAMTOR1, RRAGA, FLCN, RRAGC, FNIP2, LAMTOR3, LAMTOR2 [PDB; PDB:6nzd, PDB:6ulg]
RAGAC: RRAGA x2, RRAGC x2 [ComplexPortal, PDB, SIGNOR; PMID 23723238, 14755292, 31601764, 36097072; PDB:6S6A, PDB:6S6D, PDB:6s6a, PDB:6s6d]